# probable outer membrane protein precursor (PA4144); also called opmK

Organism: Pseudomonas aeruginosa PAO1
Location: Outer Membrane
General function: transport
Specific function: transporter activity